One subsystem of iLB1027_lipid, a genome-scale metabolic model of Phaeodactylum tricornutum CCAP 1055/1: 7 reactions and 8 genes.

1. NADH:ferricytochrome-b5 oxidoreductase
   2 Ferricytochrome b5 + Nicotinamide adenine dinucleotide - reduced <=> 2 Ferrocytochrome b5 + H+ + Nicotinamide adenine dinucleotide  (cytosol)
   Genes: PHATRDRAFT_29658 or PHATRDRAFT_16490

2. NADH:ferricytochrome-b5 oxidoreductase
   2 Ferricytochrome b5 + Nicotinamide adenine dinucleotide - reduced <=> 2 Ferrocytochrome b5 + H+ + Nicotinamide adenine dinucleotide  (mitochondria)
   Genes: PHATRDRAFT_29660

3. Pyrophosphate phosphohydrolase EC:3.6.1.1
   H2O + Diphosphate => H+ + 2 Phosphate  (peroxisome/glyoxysome)
   Genes: PHATRDRAFT_35580

4. Ferredoxin/thioredoxin reductase, EC 1.8.7.2
   2 Reduced ferredoxin + 2 H+ + Oxidized thioredoxin => 2 Oxidized ferredoxin + Reduced thioredoxin  (chloroplast)
   Genes: PHATRDRAFT_12171

5. Thioredoxin-disulfide reductase, chloroplast, EC 1.8.1.9, 1.6.4.5
   H+ + Nicotinamide adenine dinucleotide phosphate - reduced + Oxidized thioredoxin => Nicotinamide adenine dinucleotide phosphate + Reduced thioredoxin  (chloroplast)
   Genes: PHATRDRAFT_56519 [Phatr3_EG02276]

6. Ferredoxin:NADP reductase
   2 Reduced ferredoxin + H+ + Nicotinamide adenine dinucleotide phosphate <=> 2 Oxidized ferredoxin + Nicotinamide adenine dinucleotide phosphate - reduced  (mitochondria)
   Genes: Phatr3_EG02321

7. Ferredoxin:NADPH oxidoreductase
   2 Reduced ferredoxin + H+ + Nicotinamide adenine dinucleotide phosphate <=> 2 Oxidized ferredoxin + Nicotinamide adenine dinucleotide phosphate - reduced  (cytosol)
   Genes: PHATRDRAFT_15777

Subsystem: Cofactor biosynthesis: Regeneration